Pathway figure: Association Analysis of the Genomic and Functional Characteristics of Halotolerant Glutamicibacter endophyticus J2-5-19 from the Rhizosphere of Suaeda salsa
Paper: Association Analysis of the Genomic and Functional Characteristics of Halotolerant Glutamicibacter endophyticus J2-5-19 from the Rhizosphere of Suaeda salsa. Longhao Sun, et al. Microorganisms. 2025 Jan;13(1). PMC11767460, F7
Possible Homo sapiens genes, matched automatically to the figure's text: PROA, PROC, TPP1, IMP3, SORD

Caption: The biosynthetic mechanisms of several compatible solutes (A) Biosynthetic pathway of glycine betaine; (B) Biosynthetic pathways of glutamate, glutamine, and proline; (C) Biosynthetic pathway of trehalose; (D) Biosynthetic pathway of inositol; (E) Biosynthetic pathway of sorbitol
